pre-mRNA-processing factor SLU7
KEGG ortholog K12819
Symbol: SLU7

Pathways
  Spliceosome (map03040)

Functional classification
  KEGG Orthology (KO) > Brite Hierarchies > Protein families: genetic information processing > Spliceosome
  Spliceosome > Complex C > Other components > Step II factors

Genes in model organisms
  Homo sapiens (human): SLU7
  Mus musculus (house mouse): Slu7
  Drosophila melanogaster (fruit fly): Slu7
  Caenorhabditis elegans (nematode): sluh-7
  Saccharomyces cerevisiae (budding yeast): SLU7
  Arabidopsis thaliana (thale cress): SMP1, AT3G45950, SMP2
  Rattus norvegicus (rat): Slu7
  Danio rerio (zebrafish): slu7
  Schizosaccharomyces pombe (fission yeast): slu7
  Oryza sativa japonica (Japanese rice): OsJ_25904

References
  Shomron N et al. Stress alters the subcellular distribution of hSlu7 and thus modulates alternative splicing. J Cell Sci 118:1151-9 (2005) PMID:15728250
  Frank D and Guthrie C. An essential splicing factor, SLU7, mediates 3' splice site choice in yeast. Genes Dev 6:2112-24 (1992) PMID:1427075
